Killed escherichia coli suspension
KEGG drug D08826
Also called: Posterisan (TN)

[Efficacy]
  Hemorrhoid agent

[Comment]
  Product (mixture): D08827<JP> D08828<JP>

[Cross-references]
  PubChem: 96025509
